PNLIP, pancreatic lipase (Macaca mulatta)

Lipid-related gene in the LIPID MAPS Proteome Database (LMP014643). Gene ID 706689. UniProt F7HM08.

Alternate names: pancreatic lipase;
Map Location: chromosome:9
Similarity: Belongs to the AB hydrolase superfamily. Lipase family.
KEGG pathways: Acylglycerol degradation; Fat digestion and absorption; Glycerolipid metabolism; Metabolic pathways; Pancreatic secretion; Vitamin digestion and absorption
GO function: triglyceride lipase activity (IEA)
GO process: intestinal cholesterol absorption (IEA); lipid metabolic process (IEA)
GO component: extracellular region (IEA)
Domains: Alpha/Beta hydrolase fold; Lipase, N-terminal; Lipase/lipooxygenase, PLAT/LH2; Lipoprotein_lipase_LIPH; PLAT/LH2 domain; Pancreatic lipase; Triacylglycerol lipase family